Automatic matches of the figure's words to Homo sapiens gene names (unchecked): LPO, MMP9, MMP2, CCND1, IFNG, IL2, HPGDS

Caption: Health-promoting effects of selenium and its mechanisms of action. Selenium possesses anti-oxidant, anti-cancer, immunomodulatory, hypoglycemic, and intestinal microbiota-regulating properties. It acts as an antioxidant by lowering oxidative stress and deoxynucleotide levels. It functions as an anti-cancer agent by inducing apoptosis and cell-cycle arrest, preventing tumor cell invasion and metastasis, and promoting DNA damage repair. It exerts immunomodulatory effects by affecting non-specific immunity (e.g., macrophages and neutrophils) and specific immunity (e.g., T and B lymphocytes). It exerts hypoglycemic action by regulating the IRS-PI3K-Akt signaling pathway. It regulates the intestinal microbiota by regulating prostaglandins. This Figure was reproduced from reference [29] by Sun et al. under the terms of the Creative Commons Attribution (CC BY) license
Paper: Selenium Nanoparticles as Versatile Delivery Tools. Amir Nasrolahi Shirazi, et al. Pharmaceutics. 2025 Dec;17(12). PMC12736865, F1
Pathway figure: Health-promoting effects of selenium and its mechanisms of action
